Double-Edged Sword: The Two Faces of PARylation
A Double-Edged Sword: The Two Faces of PARylation. Mincheol Kang, et al. Int J Mol Sci. 2022 Sep;23(17):9826. PMC9456079, F4

The roles of PARylation in parthanatos. PARylation is vital in the main signaling pathway of parthanatos. AIF, apoptosis-inducing factor; MIF, macrophage migration inhibitor factor. This figure was created using BioRender.

Candidate Homo sapiens genes, from OCR of the figure and alias matching: ATP8A2, PARP1, MIF, AMH, S100A8, S100A9, AIFM1
